D-glucarate degradation in Rhizobium meliloti (strain 1021) (Ensifer meliloti) (Sinorhizobium meliloti)

Class: Carbohydrate acid metabolism

Sub-pathway: 2,5-dioxopentanoate from D-glucarate
Step 2 of 2: Probable 5-dehydro-4-deoxyglucarate dehydratase, gene RA0787, UniProt Q92YS6, EC 4.2.1.41
  5-dehydro-4-deoxy-D-glucarate + H(+) = 2,5-dioxopentanoate + CO2 + H2O [RHEA:24608]
  Evidence for the pathway: by sequence model
